# CRH
Type: protein
Organism: Homo sapiens
Identifier: P06850
Protein name: Corticotropin-releasing hormone

Curated causal relations that act on it:
1. ESR1 (Estrogen receptor) increases the expression of CRH by transcriptional regulation.
  Evidence (PMID 8408641; Homo sapiens, hypothalamus): Evidence of direct estrogenic regulation of human corticotropin-releasing hormone gene expression. Potential implications for the sexual dimophism of the stress response and immune/inflammatory reaction. Gel retardation and immunoprecipitation demonstrated specific association between the perfect half-palindromic EREs of hCRH gene and the DNA binding domain of hER in vitro.
2. ESR2 (Estrogen receptor beta) increases the expression of CRH by transcriptional regulation.
  Evidence (PMID 8408641; Homo sapiens, hypothalamus): Evidence of direct estrogenic regulation of human corticotropin-releasing hormone gene expression. Potential implications for the sexual dimophism of the stress response and immune/inflammatory reaction. Gel retardation and immunoprecipitation demonstrated specific association between the perfect half-palindromic EREs of hCRH gene and the DNA binding domain of hER in vitro.
3. AR (Androgen receptor) represses the expression of CRH by transcriptional regulation.
  Evidence (PMID 16446741; Homo sapiens, neuroblastoma cell): A direct androgenic involvement in the expression of human corticotropin-releasing hormone A potential androgen-responsive element (ARE) in the human CRH promoter was subsequently analyzed with bandshifts and cotransfections in neuroblastoma cells. In the presence of testosterone, recombinant human AR bound specifically to the CRH-ARE.
4. MECP2 (Methyl-CpG-binding protein 2) represses the expression of CRH by transcriptional regulation.
  Evidence (PMID 17108082; Mus musculus, brain): Collectively, these results point to a specific association between WT MeCP2 and the methylated promoter region of Crh in vivo. In contrast, the MeCP2308 protein was not detected at the Crh promoter.   Thus, the results of seqChIP indicate that MeCP2 preferentially associates with a transcriptionally inactive, dimethyl-histone H3 Lys-9-rich form of the Crh promoter in mice.